Curated chemical-gene interactions, Comparative Toxicogenomics Database
Organism: Gymnogyps californianus

The compound results in increased expression of mRNA:
- ESR1, ESR2 (PMID 26372180)

Compound: Estrone (MeSH D004970)
